conserved hypothetical protein (PA3755)

Organism: Pseudomonas aeruginosa PAO1
Location: Cytoplasmic
Specific function: hydrolase activity